Essential metabolic genes

Organism: Plasmodium falciparum 3D7
Source: Malaria Parasite Metabolic Pathways (MPMP)

Category: Genetic Information Processing > Translation

Roles in the map and the genes that fill them:
- PF3D7_1420600: pantothenate kinase 1
- PF3D7_1437400: pantothenate kinase 2
- PF3D7_0810800: hydroxymethyldihydropterin pyrophosphokinase-dihydropteroate synthase
- PF3D7_0417200
- PF3D7_1324900: L-lactate dehydrogenase
- PF3D7_1325200: lactate dehydrogenase
- PF3D7_1467300: 1-deoxy-D-xylulose 5-phosphate reductoisomerase
- PF3D7_1033100: S-adenosylmethionine decarboxylase/ornithine decarboxylase
- PF3D7_1129000
- PF3D7_0615100: enoyl-acyl carrier reductase
- PF3D7_0626300: 3-oxoacyl-acyl-carrier protein synthase I/II
- PF3D7_1012400: hypoxanthine-guanine phosphoribosyltransferase
- PF3D7_1354500: adenylosuccinate synthetase
- PF3D7_0206700: adenylosuccinate lyase
- PF3D7_0603300: dihydroorotate dehydrogenase
- PF3D7_1029600: adenosine deaminase
- PF3D7_0513300
- PF3D7_1015800: ribonucleoside-diphosphate reductase small chain, putative
- PF3D7_1405600: ribonucleoside-diphosphate reductase small chain, putative
- PF3D7_1437200: ribonucleoside-diphosphate reductase large subunit, putative
- PF3D7_1140000: carbonic anhydrase
- PF3D7_1308200: carbamoyl phosphate synthetase
- PF3D7_1127100: deoxyuridine 5'-triphosphate nucleotidohydrolase dUTP pyrophosphatase
- PF3D7_1113700: glyoxalase I
- PF3D7_0604700: glyoxalase I-like protein gilp
- PF3D7_0923800
- PF3D7_0206400
- PF3D7_0623000: chorismate synthase
- PF3D7_1238600: sphingomyelin phosphodiesterase
- PF3D7_1408000: plasmepsin II
- PF3D7_1225100
- PF3D7_1332900: isoleucine--tRNA ligase, putative
- PF3D7_0918900: gamma-glutamylcysteine synthetase
- PF3D7_1419300: glutathione S-transferase
- PF3D7_1419800: glutathione reductase
- PF3D7_1128400: geranylgeranyl pyrophosphate synthase, putative
- PF3D7_1351600: glycerol kinase
- PF3D7_1444800: fructose-bisphosphate aldolase
- PF3D7_1246100
- PF3D7_1364900
- PF3D7_1342100: aconitate hydratase
- PF3D7_1416500: NADP-specific glutamate dehydrogenase
- PF3D7_0820700: 2-oxoglutarate dehydrogenase E1 component
- PF3D7_1108500: succinate--CoA ligase [ADP-forming] subunit alpha, putative
- PF3D7_1034400: flavoprotein subunit of succinate dehydrogenase
- PF3D7_1022500
- PF3D7_1345700: isocitrate dehydrogenase [NADP], mitochondrial
- PF3D7_1028100: protoporphyrinogen oxidase
- PF3D7_1026900: biotin-protein ligase 1
- PF3D7_1469600: acetyl-coa carboxylase
- PF3D7_1440300: delta-aminolevulinic acid dehydratase porphobilinogen synthase, HemB
- PF3D7_1142400: coproporphyrinogen-III oxidase HemF
- PF3D7_1450900: acetyl-CoA acetyltransferase, putative
- PF3D7_0922200: S-adenosylmethionine synthetase
- PF3D7_1209600: porphobilinogen deaminase
- PF3D7_0608800: ornithine aminotransferase
- PF3D7_0922400: para-aminobenzoic acid synthetase
- PF3D7_1251300: thymidylate kinase
- PF3D7_1327600: nicotinamide/nicotinic acid mononucleotide adenylyltransferase
- PF3D7_1343600: UDP-N-acetylglucosamine pyrophosphorylase, putative
- PF3D7_0321200: UDP-N-acetylglucosamine--dolichyl-phosphate n-acetylglucosaminephosphotransferase, putative
- PF3D7_1240000: 3-hydroxyisobutyryl-CoA hydrolase, putative
- PF3D7_1224000: GTP cyclohydrolase I
- PF3D7_0607300: uroporphyrinogen III decarboxylase
- PF3D7_1336900
- PF3D7_1251700: tryptophanyl-tRNA synthetase, putative tryptophan--tRNA ligase, putative
- PF3D7_1445100: histidine--tRNA ligase, putative
